Organism: Homo sapiens

Receptors in cell-cell communication lists:
- HLA-G (HLA class I histocompatibility antigen, alpha chain G): listed by CellPhoneDB (via LIANA), OmniPath ligrecextra; most lists have ligand and receptor the other way round; PMID 12853576, 12874224, 31694909, 16189514, 9933109, 31273318, 19583775, 24018270, 16455647
- CEACAM21 (Cell adhesion molecule CEACAM21): listed by Cellinker (via LIANA)
- EDAR (Tumor necrosis factor receptor superfamily member EDAR): listed by Cellinker (via LIANA)
- HLA-F (HLA class I histocompatibility antigen, alpha chain F): listed by Cellinker (via LIANA); most lists have ligand and receptor the other way round
- ILDR1 (Immunoglobulin-like domain-containing receptor 1): listed by Cellinker (via LIANA)
- LILRA5 (Leukocyte immunoglobulin-like receptor subfamily A member 5): listed by Cellinker (via LIANA)

Ligand: LILRB1
Protein name: Leukocyte immunoglobulin-like receptor subfamily B member 1